Pyridoxal 5'-phosphate biosynthesis in Thermotoga maritima (strain ATCC 43589 / DSM 3109 / JCM 10099 / NBRC 100826 / MSB8)

Class: Cofactor biosynthesis

Member: Pyridoxal 5'-phosphate synthase subunit PdxS, gene pdxS (TM_0473), UniProt Q9WYU4, EC 4.3.3.6
  aldehydo-D-ribose 5-phosphate + D-glyceraldehyde 3-phosphate + L-glutamine = pyridoxal 5'-phosphate + L-glutamate + phosphate + 3 H2O + H(+) [RHEA:31507]
  Evidence for the pathway: by sequence model
Member: Pyridoxal 5'-phosphate synthase subunit PdxT, gene pdxT (TM_0472), UniProt Q9WYU3, EC 4.3.3.6, 3.5.1.2
  aldehydo-D-ribose 5-phosphate + D-glyceraldehyde 3-phosphate + L-glutamine = pyridoxal 5'-phosphate + L-glutamate + phosphate + 3 H2O + H(+) [RHEA:31507]
  L-glutamine + H2O = L-glutamate + NH4(+) [RHEA:15889]
  Function: Catalyzes the hydrolysis of glutamine to glutamate and ammonia as part of the biosynthesis of pyridoxal 5'-phosphate. The resulting ammonia molecule is channeled to the active site of PdxS.
  Evidence for the pathway: by sequence model
